GDP-alpha-D-mannose biosynthesis in Sus scrofa (Pig)

Class: Nucleotide-sugar biosynthesis

Sub-pathway: GDP-alpha-D-mannose from alpha-D-mannose 1-phosphate (GTP route)
Step 1 of 1: Mannose-1-phosphate guanylyltransferase catalytic subunit beta, gene GMPPB, UniProt P0C5I2, EC 2.7.7.13
  alpha-D-mannose 1-phosphate + GTP + H(+) <=> GDP-alpha-D-mannose + diphosphate [RHEA:15229] PMID:11082198
  Cofactors: Mg(2+)
  Regulation: Enzyme activity is reduced by incorporation into the GMPPA-GMPPB mannose-1-phosphate guanylyltransferase complex. Allosterically inhibited, when part of the GMPPA-GMPPB complex, by GDP-alpha-D-mannose binding to GMPPA.
  Location: Cytoplasm
  Function: Catalytic subunit of the GMPPA-GMPPB mannose-1-phosphate guanylyltransferase complex (By similarity). Catalyzes the formation of GDP-mannose, an essential precursor of glycan moieties of glycoproteins and glycolipids (PubMed:11082198). Can catalyze the reverse reaction in vitro (By similarity). Together with GMPPA regulates GDP-alpha-D-mannose levels (By similarity).
  Evidence for the pathway: experimental (PMID:11082198)
